Automatic matches of the figure's words to Homo sapiens gene names (unchecked): STAR, EGFR, GRB2

Caption: The EGFR pathway in Drosophila. Three membrane-anchored ligands—Spitz (SPI), Gurken (GRK), and Keren (KRN)—are retained in the ER, and are processed following trafficking by the chaperone protein Star, which is dedicated to these molecules, to the Rab4/14 compartment in the secretory pathway. In this compartment, the ligands encounter Rhomboid proteins, seven-transmembrane-span intramembrane serine proteases, which cleave the ligand precursors within the transmembrane domain, to release the active, secreted form. Rhomboids also reside in the ER cleave and inactivate Star, thus attenuating the level of ligand precursor that is trafficked to the Rab4/14 compartment. Within the receiving cells, the ligands encounter the EGF receptor, which on dimerization triggers the canonical SOS/Ras/Raf/MEK/MAPK pathway. The cardinal transcriptional output of the pathway is mediated by the ETS protein Pointed (PNT). In addition, the ETS protein YAN provides a constitutive repressor, which competes for Pointed binding sites, and can be removed from the nucleus and degraded upon phosphorylation by ERK. Several negative regulators keep the pathway in check. Especially important is a group of inducible repressive elements, which constitute a negative-feedback loop. Argos is a secreted molecule, which sequesters the ligand SPI, whereas Sprouty and Kekkon1 attenuate signaling within the receiving cell.
Paper: Signaling Mechanisms Controlling Cell Fate and Embryonic Patterning. Norbert Perrimon, et al. Cold Spring Harb Perspect Biol. 2012 Aug;4(8):a005975. PMC3405863, F4
Pathway figure: EGFR pathway in Drosophila
